A KEGG ortholog group

[Pathways]
* Viral genome structure (map03230)
* Virion - Coronavirus (map03262)

[Functional classification]
* KEGG Orthology (KO) > Brite Hierarchies > Viral protein families > Viral proteins
* Viral proteins > +ssRNA viruses > Coronavirus

Name of this ortholog: SARS coronavirus spike protein S2
KEGG ortholog K25002
Symbol: S2

[References]
* Hoffmann M et al. SARS-CoV-2 Cell Entry Depends on ACE2 and TMPRSS2 and Is Blocked by a Clinically Proven Protease Inhibitor. Cell 181:271-280.e8 (2020) PMID:32142651
